Organism: Magnetospirillum magnetotacticum MS-1
Source: RegPrecise 3
Regulator type: Transcription factor
Regulation mode: repressor
Size: 3 genes in 1 operons
Method: comparative genomics reconstruction; positions are relative to the first gene's start codon

Regulated operons:
Operon rutA-rutB-rutB
  Sites: GTTTGTGCAAACGGTCAAAT at -121 (score 5.1); GTTTGACCAAATGGTCTGAA at -88 (score 6)
  rutA (Magn03006049): Pyrimidine oxygenase
  rutB (Magn03006050): Peroxyureidoacrylate / ureidoacrylate amido hydrolase
  rutB (Magn03006051): Peroxyureidoacrylate / ureidoacrylate amido hydrolase

Regulon: RutR regulon
Biological process: Pyrimidine utilization
Effector: Uracil
Regulator family: TetR
Regulator locus tag: Magn03003832
Regulog: RutR - Rhodospirillales
